Pathway figure: Schematic representation of the engineered squalene biosynthetic pathway in E
Paper: Improved Squalene Production via Modulation of the Methylerythritol 4-Phosphate Pathway and Heterologous Expression of Genes from Streptomyces peucetius ATCC 27952 in Escherichia coli  . Gopal Prasad Ghimire, et al. Appl Environ Microbiol. 2009 Nov;75(22):7291-7293. PMC2786506, F1

Caption: Schematic representation of the engineered squalene biosynthetic pathway in E. coli BL21(DE3). DXS and IDI were overexpressed for the modulation of the MEP pathway to increase and balance the IPP pool, HopD (farnesyl diphosphate synthase) was overexpressed to increase FPP, and HopA and HopB (HopAB) (squalene synthases) were overexpressed to overproduce squalene. The recombinant enzymes overexpressed in E. coli are boxed.
